Activation, PPARα leads to Decrease, Translocator protein (TSPO)
Key event relationship 370, AOP-Wiki
Upstream event: Activation, PPARα
Downstream event: Decrease, Translocator protein (TSPO)

Taxa (evidence): rat (high), mice (low), human (low)

Part of:
- PPARα activation in utero leading to impaired fertility in males (AOP 18)

Description:
Activation of PPARα leads to decreased expression of cholesterol transport (TSPO) gene in steroidogenic cells (e.g. Leydig cell) and as a consequence the amount of cholesterol transported into mitochondria decreases (impact on steroid production).

Biological plausibility:
PPARs are nuclear receptors that among many other functions regulate genes involved in cholesterol uptake and transport (Xie, Yang, and DePierre 2002), (Gazouli 2002), (Campioli et al. 2011). The indirect link of PPAR receptors in regulation of the cholesterol transport in mitochondria derives from studies demonstrating PPARα dependent control of TSOP (Gazouli 2002), (Campioli et al. 2011). PPARα is present in steroidogenic cells e.g. of the testes during its development as well as in adult testes (Schultz et al. 1999), (Boberg et al. 2008) and modulation of its activity has been shown to impact on TSOP transcriptional activity (Gazouli 2002). The exact mechanisms of this relationship are not known.

Empirical evidence:
Gazouli et al showed that PPAR activators (Bezafibrate , MEHP ) inhibited the transfer or loading of cholesterol to the inner mitochondrial membrane in MA-10 mouse Leydig tumor cells and decreased levels of TSOP protein. Additionally, in R2C (Leydig tumor cell line) inhibited the formation of progesterone. The levels of the TSPO protein were decreased in testes of adult mice exposed to and DEHP (Gazouli 2002). Moreover, the finding that benzafibrate and phthalates inhibit the hormone-induced and constitutively sustained steroidogenesis with similar IC50 values indicates that these compounds act on a common regulatory component of the steroidogenic pathway (Gazouli 2002). In in vivo studies with rats exposed to DEHP the levels of TSOP (mRNA) were decreased dose-dependently in foetal testes (GD 21 testes), also on protein levels in Leydig cells (Borch et al. 2006). For details see Table1.
Compound | KE: PPARα, Activation | KE: TSPO, Decrease | species | Details | References
Phthalate (DBP) | EC50=30μM | n.a. | human | Monobenzyl phthalate (MBzP) metabolite of DBP | (Hurst and Waxman 2003)
Phthalate (DBP) | EC50=21μM * EC50=63μM** | LOEC=100 μM | rodent | *MBzP **mono-sec-butyl phthalate (MBuP) metabolite of DBP | (Hurst and Waxman 2003),(Gazouli 2002)
Phthalate (DEHP) | LOEC=30μM | LOEC=300 mg/kg /d | rodent | MEHP metabolite of DEHP | (Bility et al. 2004), (Gazouli 2002), (Borch et al. 2006)
Phthalate (DEHP) | Ki=15µM; EC50 = 3.2μM | n.a. | human | MEHP metabolite of DEHP | (Lapinskas et al. 2005), (Hurst and Waxman 2003)
Bezafibrate | EC50=55μM | LOEC=100 μM | rodent | TSPO decreased by 80% in MA-10 Leydig cells | (Willson et al. 2000), (Gazouli 2002)
WY-14,643 | EC50=0.00027μM | LOEC=50 mg/kg/d | rodent | | (Pinelli et al. 2005), (Gazouli 2002)
Table 1. Summary table of empirical support for this KER. ED50 - half maximal effective dose, LOEC-lowest observed effect concentration, Bis(2-ethylhexyl) phthalate (DEHP), Dibutyl phthalate (DBP), WY-14,643 and Bezafibrate ligands of PPARα, n.a.- not available

Uncertainties and inconsistencies:
The exact mechanisms of this relationship are not known.
Treatment of adult mice with PPARα activator (DEHP or WY-14,643) resulted in reduced levls of circulating testosterone and testis TSPO mRNA, consistent with the in vitro effects (Gazouli 2002). In contrast, liver TSPO mRNA levels have been increased, indicating a tissue-specific regulation of TSOP expression by PPARα activator (Gazouli 2002). In the PPARα-null mice, compared with the wild-type controls, circulating testosterone levels were decreased suggesting a positive constitutive role for PPARα in maintaining Leydig cell steroid formation. Surprisingly, treatment of the PPARα-null mice with PPARα activators (DEHP and WY-14,643) restored testosterone formation and TSPO mRNA returned to normal levels, suggesting PPARα-independent pathways might be involved in the regulation of TSPO genes and steroidogenesis (Gazouli 2002). In support of this hypothesis, an other study demonstrated that part of the toxic effect of phthalate (DEHP) on testis was retained in PPARα-null mice (Ward et al. 1998).
There is some evidence involving additional PPARs in transcriptional regulation of TSPO:
- PPARβ/δ (Campioli et al. 2011);
- PPARγ isoform was also detected in testes (Boberg et al. 2008) and it was reduced by treatment of DEHP in parallel with the reduction of TSPO regulation (Borch et al. 2006).
A genomic study does not support the hypothesis that activation of PPARα/γ pathways is involved in the effects of phthalates on sexual differentiation of the male rat, as Wy-14,643 (PPARα activator) has no effect on testosterone production and the PPARγ isoform has not been detected in testes at gestation day 14-18 (Hannas et al. 2012). Differential patterns of TSPO expression in the foetal rat testis have been observed upon phthalate (DBP) treatment, whereas TSPO mRNA up-regulated protein levels were decreased in Leydig cells (Lehmann et al. 2004).

Taxonomic applicability:
See Table 1.

References:
Bility, Moses T, Jerry T Thompson, Richard H McKee, Raymond M David, John H Butala, John P Vanden Heuvel, and Jeffrey M Peters. 2004. “Activation of Mouse and Human Peroxisome Proliferator-Activated Receptors (PPARs) by Phthalate Monoesters.” Toxicological Sciences : An Official Journal of the Society of Toxicology 82 (1) (November): 170–82. doi:10.1093/toxsci/kfh253.
Boberg, Julie, Stine Metzdorff, Rasmus Wortziger, Marta Axelstad, Leon Brokken, Anne Marie Vinggaard, Majken Dalgaard, and Christine Nellemann. 2008. “Impact of Diisobutyl Phthalate and Other PPAR Agonists on Steroidogenesis and Plasma Insulin and Leptin Levels in Fetal Rats.” Toxicology 250 (2-3) (September 4): 75–81. doi:10.1016/j.tox.2008.05.020.
Borch, Julie, Stine Broeng Metzdorff, Anne Marie Vinggaard, Leon Brokken, and Majken Dalgaard. 2006. “Mechanisms Underlying the Anti-Androgenic Effects of Diethylhexyl Phthalate in Fetal Rat Testis.” Toxicology 223 (1-2) (June 1): 144–55. doi:10.1016/j.tox.2006.03.015.
Campioli, Enrico, Amani Batarseh, Jiehan Li, and Vassilios Papadopoulos. 2011. “The Endocrine Disruptor Mono-(2-Ethylhexyl) Phthalate Affects the Differentiation of Human Liposarcoma Cells (SW 872).” Edited by Vasu D. Appanna. PloS One 6 (12) (January 21): e28750. doi:10.1371/journal.pone.0028750.
Gazouli, M. 2002. “Effect of Peroxisome Proliferators on Leydig Cell Peripheral-Type Benzodiazepine Receptor Gene Expression, Hormone-Stimulated Cholesterol Transport, and Steroidogenesis: Role of the Peroxisome Proliferator-Activator Receptor .” Endocrinology 143 (7) (July 1): 2571–2583. doi:10.1210/en.143.7.2571.
Hannas, Bethany R, Christy S Lambright, Johnathan Furr, Nicola Evans, Paul M D Foster, Earl L Gray, and Vickie S Wilson. 2012. “Genomic Biomarkers of Phthalate-Induced Male Reproductive Developmental Toxicity: A Targeted RT-PCR Array Approach for Defining Relative Potency.” Toxicological Sciences : An Official Journal of the Society of Toxicology 125 (2) (February): 544–57. doi:10.1093/toxsci/kfr315.
Hurst, Christopher H, and David J Waxman. 2003. “Activation of PPARalpha and PPARgamma by Environmental Phthalate Monoesters.” Toxicological Sciences : An Official Journal of the Society of Toxicology 74 (2) (August): 297–308. doi:10.1093/toxsci/kfg145.
Lapinskas, Paula J., Sherri Brown, Lisa M. Leesnitzer, Steven Blanchard, Cyndi Swanson, Russell C. Cattley, and J. Christopher Corton. 2005. “Role of PPARα in Mediating the Effects of Phthalates and Metabolites in the Liver.” Toxicology 207 (1): 149–163.
Lehmann, Kim P, Suzanne Phillips, Madhabananda Sar, Paul M D Foster, and Kevin W Gaido. 2004. “Dose-Dependent Alterations in Gene Expression and Testosterone Synthesis in the Fetal Testes of Male Rats Exposed to Di (n-Butyl) Phthalate.” Toxicological Sciences : An Official Journal of the Society of Toxicology 81 (1) (September 1): 60–8. doi:10.1093/toxsci/kfh169.
Pinelli, Alessandra, Cristina Godio, Antonio Laghezza, Nico Mitro, Giuseppe Fracchiolla, Vincenzo Tortorella, Antonio Lavecchia, et al. 2005. “Synthesis, Biological Evaluation, and Molecular Modeling Investigation of New Chiral Fibrates with PPARalpha and PPARgamma Agonist Activity.” Journal of Medicinal Chemistry 48 (17) (August 25): 5509–19. doi:10.1021/jm0502844.
Schultz, R, W Yan, J Toppari, A Völkl, J A Gustafsson, and M Pelto-Huikko. 1999. “Expression of Peroxisome Proliferator-Activated Receptor Alpha Messenger Ribonucleic Acid and Protein in Human and Rat Testis.” Endocrinology 140 (7) (July): 2968–75. doi:10.1210/endo.140.7.6858.
Ward, J M, J M Peters, C M Perella, and F J Gonzalez. 1998. “Receptor and Nonreceptor-Mediated Organ-Specific Toxicity of di(2-Ethylhexyl)phthalate (DEHP) in Peroxisome Proliferator-Activated Receptor Alpha-Null Mice.” Toxicologic Pathology 26 (2): 240–6.
Willson, T M, P J Brown, D D Sternbach, and B R Henke. 2000. “The PPARs: From Orphan Receptors to Drug Discovery.” Journal of Medicinal Chemistry 43 (4) (February 24): 527–50.
Xie, Yi, Qian Yang, and Joseph W DePierre. 2002. “The Effects of Peroxisome Proliferators on Global Lipid Homeostasis and the Possible Significance of These Effects to Other Responses to These Xenobiotics: An Hypothesis.” Annals of the New York Academy of Sciences 973 (November): 17–25.